Curated chemical-gene interactions, Comparative Toxicogenomics Database
Organism: Sus scrofa

Effects on cell and tissue processes:
- the compound results in decreased cytochrome-c oxidase activity, in Brain, Mitochondria (PMID 25195527)
- the compound results in decreased NADH dehydrogenase (ubiquinone) activity, in Brain, Mitochondria (PMID 25195527)
- the compound results in decreased succinate dehydrogenase (ubiquinone) activity, in Brain, Mitochondria (PMID 25195527)

Compound: Cannabidiol (MeSH D002185)
